Curated chemical-gene interactions, Comparative Toxicogenomics Database
Organism: Homo sapiens

The compound results in increased cleavage of protein:
- CASP8, CASP9, PARP1 (PMID 29663662)

The compound results in increased phosphorylation of protein:
- MAPK1, MAPK3 (PMID 29663662)

The compound results in increased expression of protein:
- BAX (PMID 36029289)

The compound results in decreased expression of protein:
- BCL2 (PMID 36029289)

The compound results in increased activity of protein:
- CASP3 (PMID 36029289)

Interactions in context:
- [the compound affects the activity of ABCB1 protein] which results in increased abundance of Daunorubicin (PMID 18204840)
- Acetylcysteine inhibits the reaction [the compound results in increased expression of BAX protein] (PMID 36029289)
- AKT activator SC79 inhibits the reaction [the compound results in increased expression of BAX protein] (PMID 36029289)
- Acetylcysteine inhibits the reaction [the compound results in decreased expression of BCL2 protein] (PMID 36029289)
- AKT activator SC79 inhibits the reaction [the compound results in decreased expression of BCL2 protein] (PMID 36029289)
- Acetylcysteine inhibits the reaction [the compound results in increased activity of CASP3 protein] (PMID 36029289)
- AKT activator SC79 inhibits the reaction [the compound results in increased activity of CASP3 protein] (PMID 36029289)
- UGT1A1 protein results in increased glucuronidation of the compound (PMID 25765239)
- UGT1A10 protein results in increased glucuronidation of the compound (PMID 25765239)
- UGT1A3 protein results in increased glucuronidation of the compound (PMID 25765239)
- UGT1A8 protein results in increased glucuronidation of the compound (PMID 25765239)
- UGT1A9 protein results in increased glucuronidation of the compound (PMID 25765239)
- UGT2B15 protein results in increased glucuronidation of the compound (PMID 25765239)
- UGT2B7 protein results in increased glucuronidation of the compound (PMID 25765239)

Effects on cell and tissue processes:
- Acetylcysteine inhibits the reaction [the compound results in decreased activation of protein kinase B activity], in Prostate, Cell Line, Tumor (PMID 36029289)
- AKT activator SC79 inhibits the reaction [the compound results in decreased activation of protein kinase B activity], in Prostate, Cell Line, Tumor (PMID 36029289)
- the compound results in decreased activation of protein kinase B activity, in Prostate, Cell Line, Tumor (PMID 36029289)
- the compound results in increased apoptotic process, in Tongue, Cell Line, Tumor (PMID 29663662)
- the compound inhibits the reaction [[Copper Sulfate results in increased lipoprotein oxidation] which results in decreased arylesterase activity], in Serum (PMID 10232833)
- the compound results in decreased cell population proliferation, in Tongue, Cell Line, Tumor (PMID 29663662)
- [the compound co-treated with PON1 protein] inhibits the reaction [[Copper Sulfate results in increased lipoprotein oxidation] which results in increased abundance of Cholesterol, LDL analog], in Serum (PMID 10232833)
- the compound inhibits the reaction [Copper Sulfate results in increased lipoprotein oxidation], in Serum (PMID 10232833)
- PON1 protein promotes the reaction [the compound inhibits the reaction [Copper Sulfate results in increased lipoprotein oxidation]], in Serum (PMID 10232833)
- Acetylcysteine inhibits the reaction [the compound results in decreased mitochondrial electron transport, ubiquinol to cytochrome c], in Prostate, Cell Line, Tumor (PMID 36029289)
- the compound results in decreased mitochondrial electron transport, ubiquinol to cytochrome c, in Prostate, Cell Line, Tumor (PMID 36029289)
- Acetylcysteine inhibits the reaction [the compound results in increased negative regulation of cell population proliferation], in Prostate, Cell Line, Tumor (PMID 36029289)
- AKT activator SC79 inhibits the reaction [the compound results in increased negative regulation of cell population proliferation], in Prostate, Cell Line, Tumor (PMID 36029289)
- the compound results in increased negative regulation of cell population proliferation, in Prostate, Cell Line, Tumor (PMID 36029289)
- Acetylcysteine inhibits the reaction [the compound results in increased negative regulation of mitochondrial electron transport, NADH to ubiquinone], in Prostate, Cell Line, Tumor (PMID 36029289)
- the compound results in increased negative regulation of mitochondrial electron transport, NADH to ubiquinone, in Prostate, Cell Line, Tumor (PMID 36029289)
- the compound results in increased negative regulation of mitotic cell cycle, in Tongue, Cell Line, Tumor (PMID 29663662)
- Acetylcysteine inhibits the reaction [the compound results in increased positive regulation of apoptotic process], in Prostate, Cell Line, Tumor (PMID 36029289)
- AKT activator SC79 inhibits the reaction [the compound results in increased positive regulation of apoptotic process], in Prostate, Cell Line, Tumor (PMID 36029289)
- the compound results in increased positive regulation of apoptotic process, in Prostate, Cell Line, Tumor (PMID 36029289)
- Acetylcysteine inhibits the reaction [the compound results in increased positive regulation of reactive oxygen species biosynthetic process], in Prostate, Cell Line, Tumor, Cytoplasm (PMID 36029289)
- Acetylcysteine inhibits the reaction [the compound results in increased positive regulation of reactive oxygen species biosynthetic process], in Prostate, Cell Line, Tumor, Mitochondria (PMID 36029289)
- the compound results in increased positive regulation of reactive oxygen species biosynthetic process, in Prostate, Cell Line, Tumor, Cytoplasm (PMID 36029289)
- the compound results in increased positive regulation of reactive oxygen species biosynthetic process, in Prostate, Cell Line, Tumor, Mitochondria (PMID 36029289)

Compound: glabridin (MeSH C107601)
